# cobalt-precorrin-5B (C1)-methyltransferase
EC 2.1.1.195
Class: Transferases > Transferring one-carbon groups > Methyltransferases
Systematic name: S-adenosyl-L-methionine:cobalt-precorrin-5B C1-methyltransferase
Also called: cobalt-precorrin-6A synthase; CbiD

[Reaction]
- S-adenosyl-L-methionine + cobalt-precorrin-5B = S-adenosyl-L-homocysteine + cobalt-precorrin-6A

[Reactions in KEGG]
- Cobalt-precorrin 5B + S-Adenosyl-L-methionine <=> Cobalt-precorrin 6 + S-Adenosyl-L-homocysteine (R07773)

[Substrates]
- S-adenosyl-L-methionine; cobalt-precorrin-5B

[Products]
- S-adenosyl-L-homocysteine; cobalt-precorrin-6A

[Pathways]
- Porphyrin metabolism (map00860)
- Metabolic pathways (map01100)

[Comment]
- This enzyme catalyses the C-1 methylation of cobalt-precorrin-5B in the anaerobic (early cobalt insertion) pathway of adenosylcobalamin biosynthesis. See EC 2.1.1.152, precorrin-6A synthase (deacetylating), for the C1-methyltransferase that participates in the aerobic cobalamin biosynthesis pathway.

[Orthologs]
- cobalt-precorrin-5B (C1)-methyltransferase (cbiD, K02188)

[History]
- EC 2.1.1.195 created 2010

[References]
- Roper JM et al. The enigma of cobalamin (Vitamin B12) biosynthesis in Porphyromonas gingivalis. Identification and characterization of a functional corrin pathway. J Biol Chem 275:40316-23 (2000) PMID:11007789
- Roessner CA et al. Genetically engineered production of 1-desmethylcobyrinic acid, 1-desmethylcobyrinic acid a,c-diamide, and cobyrinic acid a,c-diamide in Escherichia coli implies a role for CbiD in C-1 methylation in the anaerobic pathway to cobalamin. J Biol Chem 280:16748-53 (2005) PMID:15741157
- Moore SJ et al. Elucidation of the anaerobic pathway for the corrin component of cobalamin (vitamin B12). Proc Natl Acad Sci U S A 110:14906-11 (2013) PMID:23922391
